Pathway: D-ribose degradation
Organism: Laribacter hongkongensis (strain HLHK9)

Class: Carbohydrate metabolism

Sub-pathway: D-ribose 5-phosphate from beta-D-ribopyranose
Step 1 of 2: D-ribose pyranase, gene rbsD (LHK_01711), UniProt C1D8A6, EC 5.4.99.62
  beta-D-ribopyranose = beta-D-ribofuranose [RHEA:25432]
  Location: Cytoplasm
  Evidence for the pathway: by sequence model
